Pathway: phospholipid metabolism
Organism: Neisseria gonorrhoeae (strain ATCC 700825 / FA 1090)

Class: Lipid metabolism

Member: Phosphate acyltransferase, gene plsX (NGO_2171), UniProt Q5F4X3, EC 2.3.1.274
  a fatty acyl-[ACP] + phosphate = an acyl phosphate + holo-[ACP] [RHEA:42292]
  Location: Cytoplasm
  Evidence for the pathway: by sequence model
Member: Glycerol-3-phosphate acyltransferase, gene plsY (NGO_0858), UniProt Q5F8C7, EC 2.3.1.275
  an acyl phosphate + sn-glycerol 3-phosphate = a 1-acyl-sn-glycero-3-phosphate + phosphate [RHEA:34075]
  Location: Cell inner membrane; Multi-pass membrane protein
  Evidence for the pathway: by sequence model
